1-ethyl-2-benzimidazolinone
Homo sapiens, Comparative Toxicogenomics Database, MeSH C102635

1-ethyl-2-benzimidazolinone results in increased activity of protein:
- KCNN3 (PMID 17486140)

1-ethyl-2-benzimidazolinone affects the secretion of protein:
- LYZ (PMID 15234967)
